Relations of Homo sapiens CCNE1 in PhosphoSitePlus, through Pathway Commons

CCNE1 has its phosphorylation controlled by CDK1 [PMID 14536078, 15364936, 17218276, 17434132, 18691976, 28137908]; CDK2 [PMID 8861947, 10500095, 10652300, 11237742, 14536078, 15364936 and 17 more]; GSK3A [PMID 8861947, 10500095, 10652300, 11237742, 14536078, 15364936 and 10 more]; GSK3B [PMID 8861947, 10500095, 10652300, 11237742, 14536078, 15364936 and 10 more].